Organism: Homo sapiens

Regulation collected from pathway and interaction resources:
- GLI3 (Transcription activator GLI3) inhibits (majority of sources) or activates [this gene product] [ACSN, Wang; PMID 11001584, 12435627, 15087129, 16054035, 16169709, 16396903, 16406505, 16413481, 16880536, 17000779, 19032343, 19114989, 19809516, 20107231, 20562908, 21234400, 9216996]
- SKI (Ski oncogene) inhibits [this gene product] [ACSN, HPRD, Lit-BM-17, NetPath; PMID 11001584, 12435627, 15087129, 16054035, 16169709, 16396903, 16406505, 16413481, 16880536, 17000779, 19032343, 19114989, 19809516, 20107231, 20562908, 21234400, 9216996]
- GSK3B (Glycogen synthase kinase-3 beta) inhibits [this gene product] [ACSN, Reactome, SIGNOR, Wang, iPTMnet; PMID 10671551, 11274345, 12040186, 12615961, 16039586, 16371461, 16611981, 17052453, 17444818, 18455992, 19575820, 19797085, 20080742, 20537194]
- BTRC (F-box/WD repeat-containing protein 1A) inhibits [this gene product] [ACSN, HINT, NCI-PID, SIGNOR, SPIKE, Wang; PMID 12820959, 15071497, 15340381, 15688063, 16371461, 16611981, 16651270, 17053147, 18813803, 19797085, 25670079, 29429990]
- CUL1 (Cullin-1) inhibits [this gene product] [ACSN, Wang; PMID 12820959, 15071497, 15340381, 15688063, 16371461, 16611981, 16651270, 17053147, 18813803, 19797085]
- FBXW11 (F-box/WD repeat-containing protein 11) inhibits [this gene product] [ACSN, HPRD, InnateDB, Wang; PMID 12820959, 15071497, 15340381, 15688063, 16371461, 16611981, 16651270, 17053147, 18813803, 19797085]
- SKP1 (S-phase kinase-associated protein 1) inhibits [this gene product] [ACSN, Wang; PMID 12820959, 15071497, 15340381, 15688063, 16371461, 16611981, 16651270, 17053147, 18813803, 19797085]
- SMO (Protein smoothened) activates [this gene product] [ACSN, Cui2007, Wang; PMID 17641202, 17688959, 18820483, 18997815, 19549984, 19592253, 20016067, 20643644, 20956384, 21209912]
- CSNK1A1 (Casein kinase I isoform alpha) inhibits [this gene product] [ACSN, NCI-PID, Reactome, SIGNOR, Wang; PMID 16371461, 16611981, 18455992, 19797085, 21233202, 21536646, 7641885, 17419683]
- DYRK2 (Dual specificity tyrosine-phosphorylation-regulated kinase 2) inhibits [this gene product] [ACSN, REACH, SIGNOR, SPIKE, iPTMnet; PMID 12063245, 18455992, 19685005, 21709260, 21965663, 9932450, 25660620, 18794343]
- CSNK1D (Casein kinase I isoform delta) inhibits [this gene product] [ACSN, NCI-PID, Wang; PMID 16371461, 16611981, 18455992, 19797085, 21233202, 21536646, 7641885]
- CSNK1E (Casein kinase I isoform epsilon) inhibits [this gene product] [ACSN, NCI-PID, Wang; PMID 16371461, 16611981, 18455992, 19797085, 21233202, 21536646, 7641885]
- CSNK1G1 (Casein kinase I isoform gamma-1) inhibits [this gene product] [ACSN, NCI-PID, Wang; PMID 16371461, 16611981, 18455992, 19797085, 21233202, 21536646, 7641885]
- CSNK1G2 (Casein kinase I isoform gamma-2) inhibits [this gene product] [ACSN, NCI-PID, Wang; PMID 16371461, 16611981, 18455992, 19797085, 21233202, 21536646, 7641885]
- CSNK1G3 (Casein kinase I isoform gamma-3) inhibits [this gene product] [ACSN, NCI-PID, Wang; PMID 16371461, 16611981, 18455992, 19797085, 21233202, 21536646, 7641885]
- PRKACA (cAMP-dependent protein kinase catalytic subunit alpha) inhibits [this gene product] [ACSN, NCI-PID, Reactome, SIGNOR, Wang; PMID 19996099, 20027184, 16611981, 16885213, 17419683, 19056373]
- UBA1 (Ubiquitin-like modifier-activating enzyme 1) acts on [this gene product] [ACSN, SPIKE; PMID 12820959, 15340381, 19352404, 20463034, 16713569]
- KIF3A (Kinesin-like protein KIF3A) activates [this gene product] [ACSN, Wang; PMID 11208056, 14603322, 20643644, 20956384]
- SUFU (Suppressor of fused homolog) activates (majority of sources) or inhibits [this gene product] [HINT, HPRD, NetPath, SIGNOR, SPIKE, Wang; PMID 10564661, 33961781, 16316410, 20463034]
- CIT (Citron Rho-interacting kinase) acts on [this gene product] [PhosphoSite, REACH, Sparser; PMID 25416949, 30513511]
- CSNK1A1L (Casein kinase I isoform alpha-like) activates (majority of sources) or inhibits [this gene product] [SIGNOR, Wang; PMID 16481469, 18698484]
- HDAC1 (Histone deacetylase 1) activates [this gene product] [ACSN, SPIKE; PMID 20081843, 21234400]
- PRKACB (cAMP-dependent protein kinase catalytic subunit beta) inhibits [this gene product] [ACSN, Reactome, Wang; PMID 19996099, 20027184]
- SPOP (Speckle-type POZ protein) inhibits [this gene product] [BioGRID, SIGNOR; PMID 25204354, 20463034]
- KIF7 (Kinesin-like protein KIF7) activates [this gene product] [NetPath, SIGNOR; PMID 19549984]
- MAPK8 (Mitogen-activated protein kinase 8) acts on [this gene product] [PhosphoSite; PMID 34267186]
- PIAS1 (E3 SUMO-protein ligase PIAS1) activates [this gene product] [ACSN, SPIKE; PMID 20711444]
- STK36 (Serine/threonine-protein kinase 36) activates [this gene product] [HPRD, NetPath, PhosphoPoint, SPIKE, Wang; PMID 10806483]
- ULK3 (Serine/threonine-protein kinase ULK3) activates [this gene product] [SIGNOR; PMID 19878745]
- Signalling regulators without a cited paper, each activates [this gene product]: AKT1, ARRB2, CDON, GLI1, IFT172, IFT88, MAP2K1, PRKCD, SHH [Wang]
- Signalling regulators without a cited paper, each inhibits [this gene product]: FBXL5, FBXO15, FBXO31, FBXO6, PRKX, RAB23 [Wang]; PRKACG [Reactome, Wang]
- Signalling regulators without a cited paper, each acts on [this gene product]: MAPK1 [iPTMnet]
- AR (Androgen receptor) regulates transcription of [this gene product] [HTRIdb; PMID 20610535]
- CTNNB1 (Catenin beta-1) induces transcription of [this gene product] [TFactS, TRRUST; PMID 19797115]
- CTNNBIP1 (Beta-catenin-interacting protein 1) regulates transcription of [this gene product] [TRRUST; PMID 19797115]
- FOXA2 (Hepatocyte nuclear factor 3-beta) induces transcription of [this gene product] [Pavlidis2021; PMID 21093585]
- RXRG (Retinoic acid receptor RXR-gamma) induces transcription of [this gene product] [SIGNOR; PMID 31390799]
- SMAD3 (SMAD family member 3) induces transcription of [this gene product] [ExTRI, NTNU.Curated, TFactS, TRRUST, DoRothEA confidence A; PMID 19797115]
- SOX2 (Transcription factor SOX-2) induces transcription of [this gene product] [IntAct, PAZAR, Pavlidis2021, DoRothEA confidence A; PMID 21532573]
- TCF7L2 (Transcription factor 7-like 2) induces transcription of [this gene product] [HOCOMOCO, JASPAR, TFactS, DoRothEA confidence A; PMID 19797115]
- TP53 (Cellular tumor antigen p53) induces transcription of [this gene product] [TRRUST, DoRothEA confidence D; PMID 18813803]
- hsa-miR-202-3p targets the mRNA of [this gene product] [ncRDeathDB; PMID 25156120]
- hsa-miR-202-5p targets the mRNA of [this gene product] [ncRDeathDB; PMID 25156120]
- hsa-miR-218 targets the mRNA of [this gene product] [miRTarBase; PMID 25694126]
- hsa-miR-34a* targets the mRNA of [this gene product] [miRTarBase; PMID 33303026]
- Binding partners, no direction known: ZIC1 [HPRD, SPIKE; PMID 11238441]; ZIC2 [HPRD, SPIKE, Wang; PMID 11238441]

Intercellular roles and location: intracellular
SIGNOR pathways: Sonic Hedgehog
NetPath pathways: Hedgehog

Target: GLI2
Identifier: P10070
Protein name: Transcription activator GLI2